Kinetic measurements of one enzymatic reaction
Streptomyces globisporus: tyrosine 2,3-aminomutase (EC 5.4.3.6), Q8GMG0. Source: Kinetic analysis of the 4-methylideneimidazole-5-one-containing tyrosine aminomutase in enediyne antitumor antibiotic C-1027 biosynthesis (PMID 14580219).
  - forward direction; rate law Michaelis-Menten; recombinant; 25 °C; kcat 0.0067 ± 0.0003 s^-1, kcat/Km(L-Dopa) 4.4 ± 0.4 M^-1 s^-1, concentration(unknown compound) 0.3 to 0.7 mg/ml, Km(L-Dopa) 0.00154 ± 0.00014 M

Reaction: L-Dopa <-> 3-Amino-3-(3,4-dihydroxyphenyl)propanoic acid (SABIO-RK)